Valganciclovir (INN)
KEGG drug D02495

Properties:
  Formula: C14H22N6O5
  Exact mass: 354.1652
  Mol weight: 354.36

Efficacy:
  Antiviral, DNA polymerase ihibitor

Targets:
  HCMV DNA polymerase

Pathways of the targets:
  Viral replication (ko03240)

Class:
  Antiviral
  DG01937  Anti-cytomegalovirus agent

Classification:
  Anatomical Therapeutic Chemical (ATC) classification > J ANTIINFECTIVES FOR SYSTEMIC USE > J05 ANTIVIRALS FOR SYSTEMIC USE > J05A DIRECT ACTING ANTIVIRALS > J05AB Nucleosides and nucleotides excl. reverse transcriptase inhibitors > J05AB14 Valganciclovir
  Drug groups > Antiviral > DG01937  Anti-cytomegalovirus agent > DG00649  Valganciclovir
  Antimicrobials > Antivirals > Genome replication inhibitor > Herpesvirus DNA polymerase inhibitor
  Prodrugs [br08324.html]

Comment:
  Active form of prodrug: Ganciclovir
  Acyclovir type
  ATC code: J05AB14
  Chemical structure group: DG00649
  Product (DG00649): D03256<JP/US>

Cross-references:
  CAS: 175865-60-8
  PubChem: 47205808
  PDB-CCD: F9E[PDBj]
  LigandBox: D02495
